MNXR154526: Metabolism (Formation/Degradation) of AlaAsnLeu

Reaction: L-alanine + L-leucine + L-asparagine = Alanyl-Asparaginyl-Leucine + 2 H2O
Mass and charge balanced.
Compounds:
- L-alanine (MNXM1105732; chebi:57972), C3H7NO2, charge 0, SMILES C[C@H]([NH3+])C(=O)[O-]
- L-leucine (MNXM1106761; chebi:57427), C6H13NO2, charge 0, SMILES CC(C)C[C@H]([NH3+])C(=O)[O-]
- L-asparagine (MNXM1107821; chebi:58048), C4H8N2O3, charge 0, SMILES NC(=O)C[C@H]([NH3+])C(=O)[O-]
- Alanyl-Asparaginyl-Leucine (MNXM744600; biggM:alaasnleu), C13H24N4O5, charge 0, SMILES CC(C)CC(NC(=O)C(CC(N)=O)NC(=O)C(C)N)C(=O)O
- H2O (WATER; mnx:WATER), H2O, charge 0, SMILES [H]O[H]

The same reaction in each source database:
- BiGG ALAASNLEUr (Metabolism (Formation/Degradation) of AlaAsnLeu): L-Alanine + L-Asparagine + L-Leucine = 2 H2O H2O + Alanyl-Asparaginyl-Leucine
- VMH ALAASNLEUr: 2 Water + Alanyl-Asparaginyl-Leucine => L-alanine + L-asparagine + L-leucine
